beta-myrcene/(E)-beta-ocimene synthase 2 (TPS24, UniProt Q9LRZ6)

Organism: Arabidopsis thaliana
Cofactors: Magnesium
EC: 4.2.3.15; 4.2.3.16

Function:
Beta-myrcene/(E)-beta-ocimene synthase 2 is an enzyme found in the chloroplast that can can function as a myrcene synthase and catalyze the conversion of geranyl diphosphate into myrcene. It requires either magnesium or manganese ions as cofactors.

Reactions catalysed:
Geranyl-PP => 7-Methyl-3-methylene-1,6-octadiene + Pyrophosphate
Geranyl-PP => Pyrophosphate + (-)-Limonene